Crosstalk of flavonoids with other signaling pathways under cold stress
Flavonoids as key players in cold tolerance: molecular insights and applications in horticultural crops. Jiaxin Li, et al. Hortic Res. 2025 Apr;12(4). PMC11894532, F3

Crosstalk of flavonoids with other signaling pathways under cold stress. This diagram illustrates the complex interactions between flavonoids and various signaling pathways that enhance plant cold resistance. A. Under cold stress, the synthesis of flavonoids is promoted, which in turn enhances the production of ABA and JA. There exists a reciprocal relationship where ABA and JA also promote flavonoid synthesis, creating a positive feedback loop that enhances plant cold resistance. B. The combined effects of UV stress, salt stress, and cold stress regulate the content of flavonoids, which plays a critical role in modulating plant chilling resistance. These environmental stresses synergistically influence flavonoid pathways, thereby impacting the plant’s ability to withstand cold conditions. C. Cold stress induces the production of flavonoids or the activation of calcium channels, which operate through the CBF (C-repeat binding factor) signaling pathway. This pathway regulates the expression of downstream cold-responsive (COR) genes, ultimately aiding the plant’s response to cold stress. This integrated model highlights the multifaceted roles of flavonoids in enhancing cold resistance through interactions with hormonal pathways (ABA and JA), response to multiple environmental stresses (UV and salt), and the regulation of stress-responsive gene expression via the CBF-COR signaling pathway. EBGs, flavonoid early biosynthetic genes; LBGs, flavonoid late biosynthetic genes; CBFs, C-repeat binding transcription factors; CORs, cold-responsive genes. Figure created with Biorender (https://www.biorender.com/)
